Rfc5: innate immunity interactions
Curated in InnateDB. Organism: Mus musculus.

- Eed physically associates with Rfc5 (physical association). coimmunoprecipitation, stem cell, embryo, PMID 24457600